Strictosamide (cpd16527) in ModelSEED biochemistry

formula C26H30N2O8, charge 0, mass 498.0; SMILES C=C[C@H]1[C@H](O[C@@H]2O[C@H](CO)[C@@H](O)[C@H](O)[C@H]2O)OC=C2C(=O)N3CCc4c([nH]c5ccccc45)[C@@H]3C[C@H]21; InChIKey LBRPLJCNRZUXLS-IUNANRIWSA-N

KEGG C16724; MetaCyc CPD-11775

Formed in:
- Strictosidine => 2 H2O + CO2 + Strictosamide (rxn21164)
- Camptothecin => Strictosamide (rxn21166)
- H2O + Strictosidine => CO2 + 7 H+ + Strictosamide (rxn45589)
Consumed in:
- Strictosamide => Strictosidine (rxn12131)
- Strictosamide => Pumiloside (rxn12132)
- O2 + Strictosamide => strictosamide ketolactam (rxn42559)